Cytochrome b (gene CYTB, UniProt Q45MG5, BMDBP01458)

Organism: Bos taurus
Type: enzyme
General function: Energy production and conversion
Specific function: Component of the ubiquinol-cytochrome c reductase complex (complex III or cytochrome b-c1 complex) that is part of the mitochondrial respiratory chain. The b-c1 complex mediates electron transfer from ubiquinol to cytochrome c. Contributes to the generation of a proton gradient across the mitochondrial membrane that is then used for ATP synthesis.

Associated metabolites
Heme